Ethanol fermentation in Saccharomyces cerevisiae (strain ATCC 204508 / S288c) (Baker's yeast)

Class: Fermentation

Member: Pyruvate decarboxylase isozyme 1, gene PDC1 (YLR044C), UniProt P06169, EC 4.1.1.-, 4.1.1.43, 4.1.1.72, 4.1.1.74
  pyruvate + H(+) = acetaldehyde + CO2 [RHEA:45484] PMID:4687392
  3-methyl-2-oxobutanoate + H(+) = 2-methylpropanal + CO2 [RHEA:54356] PMID:9748245
  (S)-3-methyl-2-oxopentanoate + H(+) = 2-methylbutanal + CO2 [RHEA:21108] PMID:10753893
  indole-3-pyruvate + H(+) = indole-3-acetaldehyde + CO2 [RHEA:18017] PMID:12499363
  3-phenylpyruvate + H(+) = 2-phenylacetaldehyde + CO2 [RHEA:14185] PMID:12499363
  2-oxobutanoate + H(+) = propanal + CO2 [RHEA:55072] PMID:22904058
  2-oxopentanoate + H(+) = butanal + CO2 [RHEA:50312] PMID:22904058, PMID:23642236
  2 acetaldehyde = acetoin [RHEA:54364] PMID:11141278, PMID:6383467
  acetaldehyde + pyruvate + H(+) = acetoin + CO2 [RHEA:54368] PMID:11141278, PMID:6383467
  Cofactors: Mg(2+), thiamine diphosphate
  Regulation: Allosterically activated by its substrate, pyruvate.
  Location: Cytoplasm. Nucleus
  Function: Major of three pyruvate decarboxylases (PDC1, PDC5, PDC6) implicated in the non-oxidative conversion of pyruvate to acetaldehyde and carbon dioxide during alcoholic fermentation. Most of the produced acetaldehyde is subsequently reduced to ethanol, but some is required for cytosolic acetyl-CoA production for biosynthetic pathways. The enzyme is also one of five 2-oxo acid decarboxylases (PDC1, PDC5, PDC6, ARO10, and THI3) able to decarboxylate more complex 2-oxo acids (alpha-ketoacids) than pyruvate, which seem mainly involved in amino acid catabolism. Here the enzyme catalyzes the decarboxylation of amino acids, which, in a first step, have been transaminated to the corresponding 2-oxo acids. In a third step, the resulting aldehydes are reduced to alcohols, collectively referred to as fusel oils or alcohols. Its preferred substrates are the transaminated amino acids derived from threonine (2-oxobutanoate), norvaline (2-oxopentanoate), valine (3-methyl-2-oxobutanoate, also alpha-keto-isovalerate), isoleucine ((3S)-3-methyl-2-oxopentanoate, also alpha-keto-beta-methylvalerate), phenylalanine (phenylpyruvate), and tryptophan (3-(indol-3-yl)pyruvate), whereas transaminated leucine is no substrate. In a side-reaction the carbanionic intermediate (or active aldehyde) generated by decarboxylation or by activation of an aldehyde can react with an aldehyde via condensation (or carboligation) yielding a 2-hydroxy ketone, collectively called acyloins.
Member: Pyruvate decarboxylase isozyme 2, gene PDC5 (YLR134W), UniProt P16467, EC 4.1.1.-, 4.1.1.43, 4.1.1.72, 4.1.1.74
  pyruvate + H(+) = acetaldehyde + CO2 [RHEA:45484] PMID:2185016
  3-methyl-2-oxobutanoate + H(+) = 2-methylpropanal + CO2 [RHEA:54356] PMID:9748245
  (S)-3-methyl-2-oxopentanoate + H(+) = 2-methylbutanal + CO2 [RHEA:21108] PMID:10753893
  indole-3-pyruvate + H(+) = indole-3-acetaldehyde + CO2 [RHEA:18017] PMID:12499363
  3-phenylpyruvate + H(+) = 2-phenylacetaldehyde + CO2 [RHEA:14185] PMID:12499363
  2-oxobutanoate + H(+) = propanal + CO2 [RHEA:55072] PMID:22904058
  2-oxopentanoate + H(+) = butanal + CO2 [RHEA:50312] PMID:22904058, PMID:23642236
  2 acetaldehyde = acetoin [RHEA:54364] PMID:11141278, PMID:6383467
  acetaldehyde + pyruvate + H(+) = acetoin + CO2 [RHEA:54368] PMID:11141278, PMID:6383467
  Cofactors: Mg(2+), thiamine diphosphate
  Regulation: Allosterically activated by its substrate, pyruvate.
  Location: Cytoplasm. Nucleus
Member: Pyruvate decarboxylase isozyme 3, gene PDC6 (YGR087C), UniProt P26263, EC 4.1.1.-, 4.1.1.43, 4.1.1.72, 4.1.1.74
  pyruvate + H(+) = acetaldehyde + CO2 [RHEA:45484] PMID:1744053
  3-methyl-2-oxobutanoate + H(+) = 2-methylpropanal + CO2 [RHEA:54356] PMID:9748245
  (S)-3-methyl-2-oxopentanoate + H(+) = 2-methylbutanal + CO2 [RHEA:21108] PMID:10753893
  indole-3-pyruvate + H(+) = indole-3-acetaldehyde + CO2 [RHEA:18017] PMID:12499363
  3-phenylpyruvate + H(+) = 2-phenylacetaldehyde + CO2 [RHEA:14185] PMID:12499363
  2-oxobutanoate + H(+) = propanal + CO2 [RHEA:55072] PMID:22904058
  2-oxopentanoate + H(+) = butanal + CO2 [RHEA:50312] PMID:22904058, PMID:23642236
  2 acetaldehyde = acetoin [RHEA:54364] PMID:11141278, PMID:6383467
  acetaldehyde + pyruvate + H(+) = acetoin + CO2 [RHEA:54368] PMID:11141278, PMID:6383467
  Cofactors: Mg(2+), thiamine diphosphate
  Location: Cytoplasm
